Caption: Smad3-dependent signaling shows reversible switching between tumor suppressive TβRI/pSmad3C/p21WAF1 and oncogenic JNK/pSmad3L (Ser-213)/c-Myc signaling. MUC1 mediates the shutdown of pSmad3C-mediated signaling in HCC cells, while acquiring constitutively active JNK-mediated pSmad3L (Ser-213) signaling, thus participating in HCC cell proliferation by stimulating transcriptional activity of c-Myc gene and repressing that of p21WAF1.
Paper: Mucin1 shifts Smad3 signaling from the tumor-suppressive pSmad3C/p21WAF1 pathway to the oncogenic pSmad3L/c-Myc pathway by activating JNK in human hepatocellular carcinoma cells. Qiongshu Li, et al. Oncotarget. 2015 Feb;6(6):4253-4265. PMC4414187, F7
Pathway figure: Mucin1 shifts Smad3 signaling from the tumor-suppressive pSmad3C/p21WAF1 pathway to the oncogenic pSmad3L/c-Myc pathway by activating JNK in human hepatocellular carcinoma cells
